# mitochondrial glycine transporter
KEGG ortholog K28106
Symbol: YMC

Functional classification
* KEGG Orthology (KO) > Brite Hierarchies > Protein families: signaling and cellular processes > Transporters
* Transporters > Other transporters > Electrochemical potential-driven transporters

Genes in model organisms
* Saccharomyces cerevisiae (budding yeast): YMC2, YMC1
* Schizosaccharomyces pombe (fission yeast): ymc1

Cross-references
* GO: 0015187
* TC: 2.A.29.8.11 2.A.29.8.12

References
* Trotter PJ et al. Mitochondrial transporters involved in oleic acid utilization and glutamate metabolism in yeast. Arch Biochem Biophys 442:21-32 (2005) PMID:16140254
* Graf R et al. YMC1, a yeast gene encoding a new putative mitochondrial carrier protein. Yeast 9:301-5 (1993) PMID:8488731
